# N1a-N1b:*-C1a:C2c-C2c
KEGG reaction class RC02120 (atom-type changes at the reaction centre, the different atoms and the matched atoms)

Substrate-product pairs
  Protein-L-arginine / Protein N(omega)-methyl-L-arginine
  Histone L-arginine / Histone N(omega)-methyl-L-arginine
  [Myeline basic protein] L-arginine / [Myeline basic protein] N(omega)-methyl-L-arginine
  [Cytochrome c]-arginine / [Cytochrome c]-N(omega)-methylarginine

Reactions
  S-Adenosyl-L-methionine + Histone L-arginine <=> S-Adenosyl-L-homocysteine + Histone N(omega)-methyl-L-arginine (R04718)
  S-Adenosyl-L-methionine + [Myeline basic protein] L-arginine <=> S-Adenosyl-L-homocysteine + [Myeline basic protein] N(omega)-methyl-L-arginine (R04719)
  S-Adenosyl-L-methionine + [Cytochrome c]-arginine <=> S-Adenosyl-L-homocysteine + [Cytochrome c]-N(omega)-methylarginine (R07239)
  S-Adenosyl-L-methionine + Protein-L-arginine <=> S-Adenosyl-L-homocysteine + Protein N(omega)-methyl-L-arginine (R11216)

Orthologs
  type II protein arginine methyltransferase [EC:2.1.1.320] (K02516)
  type I protein arginine methyltransferase [EC:2.1.1.319] (K05931)
  type I protein arginine methyltransferase [EC:2.1.1.319] (K11434)
  type I protein arginine methyltransferase [EC:2.1.1.319] (K11435)
  type I protein arginine methyltransferase [EC:2.1.1.319] (K11436)
  type I protein arginine methyltransferase [EC:2.1.1.319] (K11437)
  type III protein arginine methyltransferase [EC:2.1.1.321] (K11438)
  type I protein arginine methyltransferase [EC:2.1.1.319] (K11439)
  type II protein arginine methyltransferase [EC:2.1.1.320] (K19737)
